Relations of Homo sapiens ZNF816-ZNF321P in Comparative Toxicogenomics Database, through Pathway Commons

ZNF816-ZNF321P is affected by urethane [PMID 28818685].